# CGB8
Organism: Homo sapiens
Identifier: P0DN86
Protein name: Choriogonadotropin subunit beta 3

Regulation collected from pathway and interaction resources:
1. Signalling regulators without a cited paper, each acts on CGB8: PRKACA [HPRD, PhosphoSite, iPTMnet, phosphoELM]; PRKX, PRKY [HPRD, PhosphoSite, phosphoELM]
2. TFAP2A (Transcription factor AP-2-alpha) induces transcription of CGB8 [ExTRI, GEREDB, TRRUST, DoRothEA confidence D; PMID 10648798, 14715707, 9182571]
3. POU5F1 (POU domain, class 5, transcription factor 1) represses transcription of CGB8 [ExTRI, GEREDB, NTNU.Curated; PMID 8663260, 9328347]
4. AR (Androgen receptor) regulates transcription of CGB8 [HTRIdb; PMID 20610535]
5. KLF6 (Krueppel-like factor 6) induces transcription of CGB8 [TRRUST, DoRothEA confidence D; PMID 21799854]
6. MTA3 (Metastasis-associated protein MTA3) represses transcription of CGB8 [ExTRI, TRRUST; PMID 23510993]
7. NANOG (Homeobox protein NANOG) represses transcription of CGB8 [SIGNOR, TRRUST, DoRothEA confidence D; PMID 15983365]
8. PPARA (Peroxisome proliferator-activated receptor alpha) induces transcription of CGB8 [TRRUST, DoRothEA confidence D; PMID 11564716]
9. RXRA (Retinoic acid receptor RXR-alpha) induces transcription of CGB8 [GEREDB, TRRUST, DoRothEA confidence D; PMID 11564716]
10. Small molecules without a cited paper, each acts on CGB8: 5746 [CancerDrugsDB]
11. Phosphorylation at Ser86 by PRKACA [HPRD, phosphoELM]; PRKX [HPRD, phosphoELM]; PRKY [HPRD, phosphoELM]
12. Phosphorylation at Ser116 by PRKACA [HPRD, phosphoELM]; PRKX [HPRD, phosphoELM]; PRKY [HPRD, phosphoELM]
13. Phosphorylation at Thr117 by PRKACA [HPRD, PhosphoSite, phosphoELM]; PRKX [HPRD, PhosphoSite, phosphoELM]; PRKY [HPRD, PhosphoSite, phosphoELM]
14. Binding partners, no direction known: CGA [DIP, HINT, HPRD, SPIKE, Wang; PMID 7922031, 10373373, 31467278, 34552239, 8202136, 10563789, 11266609, 172504, 2536708, 2611225, 2708337, 9578495, 16189514]

Intercellular roles and location: extracellular, intracellular, ligand, secreted